ModelSEED biochemistry: EC 3.5.3

64 reactions.

H2O + 2 H+ + 5-Ureido-4-imidazole carboxylate <=> CO2 + NH3 + 5-Amino-4-imidazole carboxylate
  R04857, rxn03323; EC 3.5.3.-; KEGG R04857; MetaCyc R128-RXN
H2O + Ureidoglycine => NH3 + Ureidoglycolate
  Ureidoglycine aminohydrolase, rxn03842; EC 3.5.3.-, 3.5.3.26; KEGG R05554; MetaCyc URUR-RXN; Rhea 25241, 25242, 25243, 25244; also called (S)-ureidoglycine aminohydrolase
H2O + N1-aminopropylagmatine => Urea + Spermidine
  N1-aminopropylagmatine ureohydrolase, rxn22961; EC 3.5.3.-, 3.5.3.24; KEGG R10347; MetaCyc RXN-12515; Rhea 35827, 35828, 35829, 35830; also called N1-aminopropylagmatine amidinohydrolase
H2O + Ureidoglycine => NH3 + Ureidoglycolate
  URUR-RXN.r, rxn27436; EC 3.5.3.-, 3.5.3.26; KEGG R05554; MetaCyc URUR-RXN; Rhea 25241, 25242, 25243, 25244; also called (S)-ureidoglycine aminohydrolase; Ureidoglycine aminohydrolase; obsolete duplicate of rxn03842, rxn32842
H2O + Ureidoglycine => NH3 + Ureidoglycolate
  Ureidoglycine aminohydrolase, rxn32842; EC 3.5.3.-, 3.5.3.26; KEGG R05554; MetaCyc URUR-RXN; Rhea 25241, 25242, 25243, 25244; also called (S)-ureidoglycine aminohydrolase; obsolete duplicate of rxn03842, rxn27436
H2O + UDP-2-acetamido-3-acetamidino-2,3-dideoxy-alpha-D-mannuronate => NH3 + UDP-2,3-diacetamido-2,3-dideoxy-alpha-D-mannuronate
  unnamed reaction, rxn42313; EC 3.5.3.-; MetaCyc RXN-14783
H2O + L-Arginine => Ornithine + Urea
  L-Arginine amidinohydrolase, rxn00394; EC 3.5.3.1; KEGG R00551; MetaCyc ARGINASE-RXN; Rhea 20569, 20570, 20571, 20572; also called ARGN; Arginase; L-arginase; arginine amidinase
H2O + L-Arginine => Ornithine + Urea
  canavanase, rxn19181; EC 3.5.3.1; KEGG R00551; MetaCyc ARGINASE-RXN; Rhea 20569, 20570, 20571, 20572; also called ARGN; Arginase; L-Arginine amidinohydrolase; L-arginase; obsolete duplicate of rxn00394, rxn30615, rxn31988
H2O + Canavanine => H+ + Urea + Canaline
  RXN-34.c, rxn23849; EC 3.5.3.1; MetaCyc RXN-34
H2O + L-Arginine => Ornithine + Urea
  ARGINASE-RXN, rxn30615; EC 3.5.3.1; KEGG R00551; MetaCyc ARGINASE-RXN; Rhea 20569, 20570, 20571, 20572; also called ARGN; Arginase; L-Arginine amidinohydrolase; L-arginase; obsolete duplicate of rxn00394, rxn19181, rxn31988
H2O + L-Arginine => Ornithine + Urea
  Arginase, rxn31988; EC 3.5.3.1; KEGG R00551; MetaCyc ARGINASE-RXN; Rhea 20569, 20570, 20571, 20572; also called ARGN; L-Arginine amidinohydrolase; L-arginase; L-arginine amidinohydrolase; obsolete duplicate of rxn00394, rxn19181, rxn30615
H2O + Canavanine => H+ + Urea + Canaline
  RXN-34, rxn33247; EC 3.5.3.1; MetaCyc RXN-34; obsolete duplicate of rxn23849, rxn33248
H2O + Canavanine => H+ + Urea + Canaline
  RXN-34, rxn33248; EC 3.5.3.1; MetaCyc RXN-34; obsolete duplicate of rxn23849, rxn33247
H2O + Glycocyamine => Glycine + Urea
  Guanidinoacetate amidohydrolase, rxn00561; EC 3.5.3.2; KEGG R00775; MetaCyc GUANIDINOACETASE-RXN; Rhea 23268, 23269, 23270, 23271; also called glycocyaminase; guanidinoacetase; guanidinoacetate amidinohydrolase
H2O + Creatine => Urea + Sarcosine
  Creatine amidinohydrolase, rxn01142; EC 3.5.3.3; KEGG R01566; MetaCyc CREATINASE-RXN; Rhea 22456, 22457, 22458, 22459; also called creatinase
H2O + Allantoate <=> Urea + Ureidoglycolate
  Allantoate amidinohydrolase, rxn01746; EC 3.5.3.4; dG'0 0.9 +/- 0.0 kcal/mol (openTECR); KEGG R02422; MetaCyc ALLANTOICASE-RXN; BiGG ALLTAH, ALLTAHr, DAL2; Rhea 11016, 11017, 11018, 11019; also called Allantoate amidohydrolase; Allantoate aminohydrolase, reversible; Allantoicase; Allantoine amidinohydrolase
H2O + Allantoate <=> Urea + Ureidoglycolate
  ALLANTOICASE-RXN, rxn30606; EC 3.5.3.4; dG'0 0.9 +/- 0.0 kcal/mol (openTECR); KEGG R02422; MetaCyc ALLANTOICASE-RXN; BiGG ALLTAH, ALLTAHr, DAL2; Rhea 11016, 11017, 11018, 11019; also called Allantoate amidinohydrolase; Allantoate amidohydrolase; Allantoate aminohydrolase, reversible; Allantoicase; obsolete duplicate of rxn01746, rxn35433
H2O + Allantoate <=> Urea + Ureidoglycolate
  allantoate amidinohydrolase, rxn35433; EC 3.5.3.4; dG'0 0.9 +/- 0.0 kcal/mol (openTECR); KEGG R02422; MetaCyc ALLANTOICASE-RXN; BiGG ALLTAH, ALLTAHr, DAL2; Rhea 11016, 11017, 11018, 11019; also called Allantoate amidohydrolase; Allantoate aminohydrolase, reversible; Allantoicase; Allantoine amidinohydrolase; obsolete duplicate of rxn01746, rxn30606
H2O + N-Formimino-L-aspartate => NH3 + N-Formyl-L-aspartate
  N-Formimino-L-aspartate iminohydrolase, rxn02282; EC 3.5.3.5; KEGG R03188; MetaCyc FORMIMINOASPARTATE-DEIMINASE-RXN; Rhea 13661, 13662, 13663, 13664; also called N-formimidoyl-L-aspartate iminohydrolase; formimidoylaspartate deiminase; formiminoaspartate deiminase
H2O + N-Formimino-L-aspartate => NH3 + N-Formyl-L-aspartate
  N-Formimino-L-aspartate iminohydrolase, rxn32108; EC 3.5.3.5; KEGG R03188; MetaCyc FORMIMINOASPARTATE-DEIMINASE-RXN; Rhea 13661, 13662, 13663, 13664; also called N-formimidoyl-L-aspartate iminohydrolase; formimidoylaspartate deiminase; formiminoaspartate deiminase; obsolete duplicate of rxn02282, rxn32110, rxn32111
H2O + N-Formimino-L-aspartate => NH3 + N-Formyl-L-aspartate
  N-Formimino-L-aspartate iminohydrolase, rxn32110; EC 3.5.3.5; KEGG R03188; MetaCyc FORMIMINOASPARTATE-DEIMINASE-RXN; Rhea 13661, 13662, 13663, 13664; also called N-formimidoyl-L-aspartate iminohydrolase; formimidoylaspartate deiminase; formiminoaspartate deiminase; obsolete duplicate of rxn02282, rxn32108, rxn32111
H2O + N-Formimino-L-aspartate => NH3 + N-Formyl-L-aspartate
  N-Formimino-L-aspartate iminohydrolase, rxn32111; EC 3.5.3.5; KEGG R03188; MetaCyc FORMIMINOASPARTATE-DEIMINASE-RXN; Rhea 13661, 13662, 13663, 13664; also called N-formimidoyl-L-aspartate iminohydrolase; formimidoylaspartate deiminase; formiminoaspartate deiminase; obsolete duplicate of rxn02282, rxn32108, rxn32110
H2O + L-Arginine => NH3 + Citrulline
  L-Arginine iminohydrolase, rxn00395; EC 3.5.3.6; KEGG R00552; MetaCyc ARGININE-DEIMINASE-RXN; BiGG ARGD, ARGDE, ARGDr; Rhea 19597, 19598, 19599, 19600; also called Arginine deiminase; L-arginine deiminase; arginine deiminase; arginine dihydrolase
H2O + L-Arginine => NH3 + Citrulline
  arginine deiminase, rxn30071; EC 3.5.3.6; KEGG R00552; MetaCyc ARGININE-DEIMINASE-RXN; BiGG ARGD, ARGDE, ARGDr; Rhea 19597, 19598, 19599, 19600; also called L-Arginine iminohydrolase; L-arginine deiminase; L-arginine iminohydrolase; arginine dihydrolase; obsolete duplicate of rxn00395, rxn30617, rxn33434, rxn33439, rxn33441, rxn33448
H2O + L-Arginine => NH3 + Citrulline
  ARGININE-DEIMINASE-RXN, rxn30617; EC 3.5.3.6; KEGG R00552; MetaCyc ARGININE-DEIMINASE-RXN; BiGG ARGD, ARGDE, ARGDr; Rhea 19597, 19598, 19599, 19600; also called Arginine deiminase; L-Arginine iminohydrolase; L-arginine deiminase; L-arginine iminohydrolase; obsolete duplicate of rxn00395, rxn30071, rxn33434, rxn33439, rxn33441, rxn33448
H2O + L-Arginine => NH3 + Citrulline
  Arginine deiminase, rxn33434; EC 3.5.3.6; KEGG R00552; MetaCyc ARGININE-DEIMINASE-RXN; BiGG ARGD, ARGDE, ARGDr; Rhea 19597, 19598, 19599, 19600; also called L-Arginine iminohydrolase; L-arginine deiminase; L-arginine iminohydrolase; arginine dihydrolase; obsolete duplicate of rxn00395, rxn30071, rxn30617, rxn33439, rxn33441, rxn33448
H2O + L-Arginine => NH3 + Citrulline
  Arginine deiminase, rxn33439; EC 3.5.3.6; KEGG R00552; MetaCyc ARGININE-DEIMINASE-RXN; BiGG ARGD, ARGDE, ARGDr; Rhea 19597, 19598, 19599, 19600; also called L-Arginine iminohydrolase; L-arginine deiminase; L-arginine iminohydrolase; arginine dihydrolase; obsolete duplicate of rxn00395, rxn30071, rxn30617, rxn33434, rxn33441, rxn33448
H2O + L-Arginine => NH3 + Citrulline
  Arginine deiminase, rxn33441; EC 3.5.3.6; KEGG R00552; MetaCyc ARGININE-DEIMINASE-RXN; BiGG ARGD, ARGDE, ARGDr; Rhea 19597, 19598, 19599, 19600; also called L-Arginine iminohydrolase; L-arginine deiminase; L-arginine iminohydrolase; arginine dihydrolase; obsolete duplicate of rxn00395, rxn30071, rxn30617, rxn33434, rxn33439, rxn33448
H2O + L-Arginine => NH3 + Citrulline
  Arginine deiminase, rxn33448; EC 3.5.3.6; KEGG R00552; MetaCyc ARGININE-DEIMINASE-RXN; BiGG ARGD, ARGDE, ARGDr; Rhea 19597, 19598, 19599, 19600; also called L-Arginine iminohydrolase; L-arginine deiminase; L-arginine iminohydrolase; arginine dihydrolase; obsolete duplicate of rxn00395, rxn30071, rxn30617, rxn33434, rxn33439, rxn33441
H2O + 4-Guanidinobutanoate => Urea + GABA
  4-Guanidinobutanoate amidinohydrolase, rxn01462; EC 3.5.3.7; KEGG R01990; MetaCyc GUANIDINOBUTYRASE-RXN; BiGG GUADB, GUDBUTNAH; Rhea 19501, 19502, 19503, 19504; also called 4-guanidinobutyrate amidinobutyrase; G-Base; GBH; gamma-guanidinobutyrate amidinohydrolase
L-Glutamate + Formamide => H2O + N-Formimino-L-glutamate
  N-Formimino-L-glutamate formiminohydrolase, rxn01639; EC 3.5.3.8; KEGG R02285; MetaCyc FORMIMINOGLUTAMASE-RXN; BiGG FGLU; Rhea 22492, 22493, 22494, 22495; also called N-formimidoyl-L-glutamate formimidoylhydrolase; N-formiminoglutamate hydrolase; formimidoylglutamase; formiminoglutamase
H2O + 2 H+ + Allantoate => CO2 + NH3 + Ureidoglycine
  allantoate amidinohydrolase (decarboxylating), rxn01747; EC 3.5.3.9; KEGG R02423; MetaCyc ALLANTOATE-DEIMINASE-RXN; Rhea 27485, 27486, 27487, 27488; also called Allantoate deiminase; allantoate amidohydrolase; allantoate deiminase
2 H2O + 2 H+ + Allantoate => CO2 + 2 NH3 + Ureidoglycolate
  allantoate amidohydrolase, rxn08114; EC 3.5.3.9; BiGG ALLTAMH; Rhea 32279, 32280, 32281, 32282
H2O + 2 H+ + Allantoate => CO2 + NH3 + Ureidoglycine
  Allantoate deiminase, rxn33359; EC 3.5.3.9; KEGG R02423; MetaCyc ALLANTOATE-DEIMINASE-RXN; Rhea 27485, 27486, 27487, 27488; also called allantoate amidinohydrolase (decarboxylating); allantoate amidohydrolase; obsolete duplicate of rxn01747
H2O + D-Arginine => Urea + D-Ornithine
  D-Arginine amidinohydrolase, rxn01779; EC 3.5.3.10; KEGG R02458; MetaCyc D-ARGINASE-RXN; Rhea 12901, 12902, 12903, 12904; also called D-arginase
H2O + Agmatine => Urea + Putrescine
  Agmatine amidinohydrolase, rxn00858; EC 3.5.3.11; KEGG R01157; MetaCyc AGMATIN-RXN; BiGG AGMT; Rhea 13929, 13930, 13931, 13932; also called Agmatinase; SpeB; agmatine ureohydrolase
H2O + Agmatine => Urea + Putrescine
  AGMATIN-RXN, rxn30601; EC 3.5.3.11; KEGG R01157; MetaCyc AGMATIN-RXN; BiGG AGMT; Rhea 13929, 13930, 13931, 13932; also called Agmatinase; Agmatine amidinohydrolase; SpeB; agmatine amidinohydrolase; obsolete duplicate of rxn00858, rxn33451, rxn33452
H2O + Agmatine => Urea + Putrescine
  Agmatinase, rxn33451; EC 3.5.3.11; KEGG R01157; MetaCyc AGMATIN-RXN; BiGG AGMT; Rhea 13929, 13930, 13931, 13932; also called Agmatine amidinohydrolase; SpeB; agmatine amidinohydrolase; agmatine ureohydrolase; obsolete duplicate of rxn00858, rxn30601, rxn33452
H2O + Agmatine => Urea + Putrescine
  Agmatinase, rxn33452; EC 3.5.3.11; KEGG R01157; MetaCyc AGMATIN-RXN; BiGG AGMT; Rhea 13929, 13930, 13931, 13932; also called Agmatine amidinohydrolase; SpeB; agmatine amidinohydrolase; agmatine ureohydrolase; obsolete duplicate of rxn00858, rxn30601, rxn33451
H2O + Agmatine => NH3 + N-Carbamoylputrescine
  Agmatine iminohydrolase, rxn01029; EC 3.5.3.12; KEGG R01416; MetaCyc AGMATINE-DEIMINASE-RXN; BiGG AGMTNDMN; Rhea 18037, 18038, 18039, 18040; also called Agmatine deiminase; agmatine amidinohydrolase; agmatine deiminase
H2O + H+ + Amidines <=> NH3 + Amide
  rxn07059, rxn07059; EC 3.5.3.12, 3.5.3.13, 3.5.3.5, 3.5.3.6, 3.5.3.9; KEGG R06138
H2O + Amidines <=> NH3 + 2 Amide
  R06138, rxn15589; EC 3.5.3.12, 3.5.3.13, 3.5.3.5, 3.5.3.6, 3.5.3.9; KEGG R06138; not balanced as written (MI:C:1/H:3/N:1/O:1/R:1|CI:1)
H2O + Agmatine => NH3 + N-Carbamoylputrescine
  Agmatine deiminase, rxn27690; EC 3.5.3.12; KEGG R01416; MetaCyc AGMATINE-DEIMINASE-RXN; BiGG AGMTNDMN; Rhea 18037, 18038, 18039, 18040; also called Agmatine iminohydrolase; agmatine amidinohydrolase; agmatine iminohydrolase; obsolete duplicate of rxn01029, rxn30602, rxn35369, rxn35370
H2O + Agmatine => NH3 + N-Carbamoylputrescine
  AGMATINE-DEIMINASE-RXN, rxn30602; EC 3.5.3.12; KEGG R01416; MetaCyc AGMATINE-DEIMINASE-RXN; BiGG AGMTNDMN; Rhea 18037, 18038, 18039, 18040; also called Agmatine deiminase; Agmatine iminohydrolase; agmatine amidinohydrolase; agmatine deiminase; obsolete duplicate of rxn01029, rxn27690, rxn35369, rxn35370
H2O + Agmatine => NH3 + N-Carbamoylputrescine
  agmatine deiminase, mitochondria, rxn35369; EC 3.5.3.12; KEGG R01416; MetaCyc AGMATINE-DEIMINASE-RXN; BiGG AGMTNDMN; Rhea 18037, 18038, 18039, 18040; also called Agmatine deiminase; Agmatine iminohydrolase; agmatine amidinohydrolase; agmatine deiminase; obsolete duplicate of rxn01029, rxn27690, rxn30602, rxn35370
H2O + Agmatine => NH3 + N-Carbamoylputrescine
  agmatine deiminase, nucleus, rxn35370; EC 3.5.3.12; KEGG R01416; MetaCyc AGMATINE-DEIMINASE-RXN; BiGG AGMTNDMN; Rhea 18037, 18038, 18039, 18040; also called Agmatine deiminase; Agmatine iminohydrolase; agmatine amidinohydrolase; agmatine deiminase; obsolete duplicate of rxn01029, rxn27690, rxn30602, rxn35369
H2O + N-Formimino-L-glutamate => NH3 + N-Formyl-L-glutamate
  N-Formimino-L-glutamate iminohydrolase, rxn01640; EC 3.5.3.13; KEGG R02286; BiGG FORGLUIH, FORMD; Rhea 22832, 22833, 22834, 22835; also called N-formimino-L-glutamate inimohydrolase
H2O + N-Formimino-L-glutamate => NH3 + N-formyl-L-glutamate
  N-formimidoyl-L-glutamate iminohydrolase, rxn19728; EC 3.5.3.13; MetaCyc FORMIMINOGLUTAMATE-DEIMINASE-RXN; also called formimidoylglutamate deiminase; formiminoglutamate deiminase; formiminoglutamic iminohydrolase
H2O + N-Amidino-L-aspartate => L-Aspartate + Urea
  N-Amidino-L-aspartate amidinohydrolase, rxn00563; EC 3.5.3.14; KEGG R00777; MetaCyc AMIDINOASPARTASE-RXN; Rhea 14849, 14850, 14851, 14852; also called amidinoaspartase; amidinoaspartic amidinohydrolase
H2O + L-Arginyl-protein <=> NH3 + Protein L-citrulline
  Protein arginine iminohydrolase, rxn06193; EC 3.5.3.15; KEGG R02621
H2O + Protein-L-Arginines <=> NH3 + PROTEIN-L-CITRULLINE
  protein-L-arginine iminohydrolase, rxn20621; EC 3.5.3.15; MetaCyc PROTEIN-ARGININE-DEIMINASE-RXN; also called peptidylarginine deiminase; protein-arginine deiminase
H2O + Methylguanidine => Urea + Methanamine
  Methylguanidine amidinohydrolase, rxn01162; EC 3.5.3.16; KEGG R01589; MetaCyc METHYLGUANIDINASE-RXN; Rhea 11764, 11765, 11766, 11767; also called methylguanidinase; methylguanidine hydrolase
H2O + 3-Guanidinopropanoate => Urea + beta-Alanine
  3-Guanidinopropanoate amidinopropionase, rxn00662; EC 3.5.3.17; KEGG R00913; MetaCyc GUANIDINOPROPIONASE-RXN; Rhea 16029, 16030, 16031, 16032; also called GPH; GPase; guanidinopropionase
H2O + NG,NG-Dimethyl-L-arginine => Citrulline + (CH3)2NH
  Nomega,Nomega'-dimethyl-L-arginine dimethylamidohydrolase, rxn01819; EC 3.5.3.18; KEGG R02513; MetaCyc DIMETHYLARGININASE-RXN; Rhea 17305, 17306, 17307, 17308; also called NG,NG-Dimethyl-L-arginine dimethylamidohydrolase; NG,NG-dimethyl-L-arginine dimethylamidohydrolase; NG,NG-dimethylarginine dimethylaminohydrolase; Nomega,Nomega'-methyl-L-arginine dimethylamidohydrolase (incorrect)
H2O + 1,4-Diguanidinobutane => Urea + Agmatine
  1,4-diguanidinobutane amidinohydrolase, rxn01031; EC 3.5.3.20; KEGG R01418; MetaCyc DIGUANIDINOBUTANASE-RXN; Rhea 13597, 13598, 13599, 13600; also called diguanidinobutanase
2 H2O + 2 H+ + Methylenediurea => CO2 + 2 NH3 + N-(Hydroxymethyl)urea
  Methylenediurea aminohydrolase, rxn03505; EC 3.5.3.21; KEGG R05169; MetaCyc 3.5.3.21-RXN; Rhea 15929, 15930, 15931, 15932; also called methylenediurea deaminase; methylenediurease
NH3 + N-(Carboxyaminomethyl)urea => H2O + Methylenediurea
  Methylenediurea aminohydrolase, rxn03506; EC 3.5.3.21; KEGG R05170; MetaCyc RXN-13199; Rhea 22240, 22241, 22242, 22243; also called methylenediurea deaminase
2 H+ + N-(Carboxyaminomethyl)urea => CO2 + N-(Aminomethyl)urea
  N-(Carboxyaminomethyl)urea aminohydrolase, rxn03507; EC 3.5.3.21; KEGG R05171; MetaCyc RXN-13200; Rhea 11704, 11705, 11706, 11707
H2O + N-(Aminomethyl)urea <=> NH3 + N-(Hydroxymethyl)urea
  N-(Aminomethyl)urea aminohydrolase, rxn03508; EC 3.5.3.21; dG'0 3.5 +/- 0.4 kcal/mol (eQuilibrator); KEGG R05172; MetaCyc RXN-13201; Rhea 13901, 13902, 13903, 13904
NH3 + N-(Carboxyaminomethyl)urea => H2O + Methylenediurea
  methylenediurea deaminase, rxn23464; EC 3.5.3.21; KEGG R05170; MetaCyc RXN-13199; Rhea 22240, 22241, 22242, 22243; also called Methylenediurea aminohydrolase; obsolete duplicate of rxn03506
H2O + N-(Aminomethyl)urea <=> NH3 + N-(Hydroxymethyl)urea
  RXN-13201.c, rxn23465; EC 3.5.3.21; dG'0 3.5 +/- 0.4 kcal/mol (eQuilibrator); KEGG R05172; MetaCyc RXN-13201; Rhea 13901, 13902, 13903, 13904; also called N-(Aminomethyl)urea aminohydrolase; obsolete duplicate of rxn03508
H2O + Amidinoproclavaminate => Urea + Proclavaminate
  amidinoproclavaminate amidinohydrolase, rxn03658; EC 3.5.3.22; KEGG R05357; MetaCyc 3.5.3.22-RXN; Rhea 17001, 17002, 17003, 17004; also called PAH; proclavaminate amidino hydrolase; proclavaminate amidinohydrolase
H2O + N-(omega)-Hydroxyarginine => Ornithine + Hydroxyurea
  N(omega)-hydroxy-L-arginine amidinohydrolase, rxn40260; EC 3.5.3.25; KEGG R10466
H2O + L-hydroxyarginine => Ornithine + Hydroxyurea
  unnamed reaction, rxn46320; EC 3.5.3.25; MetaCyc RXN-14457; Rhea 36791, 36792, 36793, 36794